narbonolide/10-deoxymethynolide synthase
KEGG ortholog K16000
Symbol: pikAI
EC: 2.3.1.240, 2.3.1.239

Reactions catalysed
- 5 (S)-Methylmalonyl-CoA + Malonyl-CoA + 5 NADPH + 5 H+ <=> 10-Deoxymethynolide + 6 CoA + 6 CO2 + 5 NADP+ + 2 H2O (R06458)
- 6 (S)-Methylmalonyl-CoA + Malonyl-CoA + 5 NADPH + 5 H+ <=> Narbonolide + 7 CoA + 7 CO2 + 5 NADP+ + 2 H2O (R06459)

Pathways
- Biosynthesis of 12-, 14- and 16-membered macrolides (map00522)
- Type I polyketide structures (map01052)
- Metabolic pathways (map01100)
- Biosynthesis of secondary metabolites (map01110)

Modules
- Pikromycin/methymycin biosynthesis, methylmalonyl-CoA + malonyl-CoA => narbonolide/10-deoxymethynolide => pikromycin/methymycin (M00776)

Functional classification
- KEGG Orthology (KO) > Brite Hierarchies > Protein families: metabolism > Polyketide biosynthesis proteins
- Enzymes > 2. Transferases > 2.3  Acyltransferases > 2.3.1  Transferring groups other than aminoacyl groups > 2.3.1.239  10-deoxymethynolide synthase
- Enzymes > 2. Transferases > 2.3  Acyltransferases > 2.3.1  Transferring groups other than aminoacyl groups > 2.3.1.240  narbonolide synthase
- Polyketide biosynthesis proteins > Polyketide synthase (PKS) > Modular type I PKS > cis-AT PKS > Pikromycin PKS

References
- Xue Y et al. A gene cluster for macrolide antibiotic biosynthesis in Streptomyces venezuelae: architecture of metabolic diversity. Proc Natl Acad Sci U S A 95:12111-6 (1998) PMID:9770448
